Automatic matches of the figure's words to Homo sapiens gene names (unchecked): TNFSF11, TNFRSF11A, CHUK, IKBKB, IKBKG, IKBKE, TBK1, NFKB1, MAPK1, MAPK3, MAPK11, MAPK12, MAPK13, MAPK14, MAPK8, MAPK9, MAPK10, AKT1, AKT2, AKT3, CD40, ARHGEF7, ASCC1, H3P40, RELA, SYT1, GORASP1, WNK1, NOX4, PKM, PKLR, APEX1, TEAD1, TFPI2, PIK3CA, PIK3CB, PIK3CD, PIK3CG, PIK3R3, PIK3R4, PIK3R5, PIK3R6, PIK3R1, PIK3R2, CA3, CRK, AIMP2, GRAP2, AHSA1, POLDIP2, PRKAA1, PRKAA2, PRKAB1, PRKAB2, PRKAG1, PRKAG2, PRKAG3, HIF1A, NOS3, ENO4

Caption: Indirect osteogenic effects and mechanisms of RE NMs. A RE NMs indirectly promote osteogenesis by regulating macrophages and endothelial cells. B RE NMs inhibit osteoclast differentiation through the NF-κB and MAPK signaling pathways in macrophages and may promote M2 polarization through the PI3K/Akt and MAPK signaling pathways to promote bone repair. C RE NMs induce hypoxia in ECs, leading to the upregulation of HIF1α and ROS and promoting angiogenesis and bone formation. HIF1α, hypoxia-inducible factor 1 alpha; ROS, reactive oxygen species
Paper: Systematic review of the osteogenic effect of rare earth nanomaterials and the underlying mechanisms. Ziwei Chen, et al. J Nanobiotechnology. 2024;22(NA). PMC11020458, F6
Pathway figure: Indirect osteogenic effects and mechanisms of RE NMs
